EC 2.7.7.15, choline-phosphate cytidylyltransferase (SABIO-RK enzyme)
Other names: CTP:choline-phosphate cytidylyltransferase; phosphorylcholine transferase; CDP-choline pyrophosphorylase; CDP-choline synthetase; choline phosphate cytidylyltransferase; CTP-phosphocholine cytidylyltransferase; CTP:phosphorylcholine cytidylyltransferase; cytidine diphosphocholine pyrophosphorylase; phosphocholine cytidylyltransferase; phosphorylcholine cytidylyltransferase; phosphorylcholine:CTP cytidylyltransferase
Class: Transferases > Transferring phosphorous-containing groups > Nucleotidyltransferases

Reactions measured:
- CTP + Choline phosphate <-> Diphosphate + CDPcholine
- CTP + N-Trimethyl-2-aminoethylphosphonate <-> Diphosphate + CMP-N-trimethyl-2-aminoethylphosphonate